Reaction: UDP (MNXM1102128) + (5R)-5-O-(beta-D-galactosyl)-5-hydroxy-L-lysine residue (MNXM12753) + H(+) (MNXM1) = UDP-alpha-D-galactose (MNXM1104754) + (5R)-5-hydroxy-L-lysine residue (MNXM730021)
Mass and charge balanced.
Compounds:
- UDP (MNXM1102128; chebi:58223), C9H11N2O12P2, charge -3, SMILES O=C1C=CN([C@@H]2O[C@H](COP(=O)([O-])OP(=O)([O-])[O-])[C@@H](O)[C@H]2O)C(=O)N1
- (5R)-5-O-(beta-D-galactosyl)-5-hydroxy-L-lysine residue (MNXM12753; chebi:133443), C12H23N2O7*2, charge 1, SMILES [*]N[C@@H](CC[C@H](C[NH3+])O[C@@H]1O[C@H](CO)[C@H](O)[C@H](O)[C@H]1O)C([*])=O
- H(+) (MNXM1; mnx:PROTON), H, charge 1, SMILES [H+]
- UDP-alpha-D-galactose (MNXM1104754; chebi:66914), C15H22N2O17P2, charge -2, SMILES O=C1C=CN([C@@H]2O[C@H](COP(=O)([O-])OP(=O)([O-])O[C@H]3O[C@H](CO)[C@H](O)[C@H](O)[C@H]3O)[C@@H](O)[C@H]2O)C(=O)N1
- (5R)-5-hydroxy-L-lysine residue (MNXM730021; chebi:133442), C6H13N2O2*2, charge 1, SMILES [*]N[C@@H](CC[C@@H](O)C[NH3+])C([*])=O

The same reaction in each source database:
- MetaCyc: UDP-alpha-D-galactose + a [procollagen]-(5R)-5-hydroxy-L-lysine => a [procollagen]-(5R)-5-O-(beta-D-galactosyloxy)-L-lysine + H+ + UDP
- ModelSEED: UDP-galactose + PROCOLLAGEN-5-HYDROXY-L-LYSINE = UDP + PROCOLLAGEN-5-GALACTOSYLOXY-L-LYSINE
- ModelSEED: PROCOLLAGEN-5-HYDROXY-L-LYSINE + UDP-D-galactopyranose = UDP + PROCOLLAGEN-5-GALACTOSYLOXY-L-LYSINE

Names: hydroxylysine galactosyltransferase; PROCOLLAGEN-GALACTOSYLTRANSFERASE-RXN.c; UDP galactose-collagen galactosyltransferase; UDP-galactose:procollagen-5-hydroxy-L-lysine D-galactosyltransferase; UDPgalactose:5-hydroxylysine-collagen galactosyltransferase; collagen galactosyltransferase; collagen hydroxylysyl galactosyltransferase; procollagen galactosyltransferase; uridine diphosphogalactose-collagen galactosyltransferase
EC numbers: 2.4.1.50 (procollagen galactosyltransferase)
Source identifiers: MetaCyc PROCOLLAGEN-GALACTOSYLTRANSFERASE-RXN, ModelSEED rxn20609, ModelSEED rxn41857
MetaNetX MNXR116149
